A biochemical reaction

Equation
ATP + D-Erythrulose <=> ADP + D-Erythrulose 4-phosphate

Compounds
ATP (C00002, C10H16N5O13P3)
ADP (C00008, C10H15N5O10P2)
D-Erythrulose (C02022, C4H8O4)
D-Erythrulose 4-phosphate (C03604, C4H9O7P)

Substrate-product pairs
D-Erythrulose / D-Erythrulose 4-phosphate (RC00017)

The reaction described above: ATP:D-erythrulose 4-phosphotransferase
KEGG reaction R11461

Enzymes
D-erythrulose 4-kinase (EC 2.7.1.210)

Orthologs
D-erythrulose 4-kinase (derK, K20902)
